MNXR201827: reaction in the MetaNetX namespace

Reaction: 2 Na(+) (MNXM27) [side 1] + 4-methyl-2-oxopentanoate (MNXM404) [side 1] = 2 Na(+) (MNXM27) [side 2] + 4-methyl-2-oxopentanoate (MNXM404) [side 2]
Mass and charge balanced. Transport between compartments.

The same reaction in each source database:
- Rhea 72967: 4-methyl-2-oxopentanoate(out) + 2 Na(+)(out) = 4-methyl-2-oxopentanoate(in) + 2 Na(+)(in)
